Organism: Rattus norvegicus
Source: miRTarBase
Content: experimentally tested microRNA to target interactions; genes are those of the organism named

Repressed targets with strong evidence (1):
- Olr1 (oxidized low density lipoprotein receptor 1): Western blot; PMID 28108289

microRNA: rno-let-7g-5p
